L-proline biosynthesis in Mycobacterium bovis (strain BCG / Pasteur 1173P2)

Class: Amino-acid biosynthesis

Sub-pathway: L-glutamate 5-semialdehyde from L-glutamate
Step 1 of 2: Glutamate 5-kinase, gene proB (BCG_2459c), UniProt A1KLD5, EC 2.7.2.11
  L-glutamate + ATP = L-glutamyl 5-phosphate + ADP [RHEA:14877]
  Location: Cytoplasm
  Function: Catalyzes the transfer of a phosphate group to glutamate to form L-glutamate 5-phosphate.
  Evidence for the pathway: by sequence model
Step 2 of 2: Gamma-glutamyl phosphate reductase, gene proA (BCG_2444c), UniProt A1KLC0, EC 1.2.1.41
  L-glutamate 5-semialdehyde + phosphate + NADP(+) = L-glutamyl 5-phosphate + NADPH + H(+) [RHEA:19541]
  Location: Cytoplasm
  Evidence for the pathway: by sequence model
